inosine-5'-phosphate biosynthesis I

Organism: Escherichia coli K-12 MG1655
Source: EcoCyc 27.1

Identifier: PWY-6123
Synonyms: IMP biosynthesis I
Pathway class: Inosine-5'-phosphate Biosynthesis
Part of: superpathway of purine nucleotides de novo biosynthesis II
Linked pathways: 5-amino-1-(5-phospho-D-ribosyl)imidazole-4-carboxamide -> L-histidine biosynthesis; IMP -> superpathway of guanosine nucleotides de novo biosynthesis II -> superpathway of adenosine nucleotides de novo biosynthesis II; 5-amino-1-(5-phospho-β-D-ribosyl)imidazole -> 5-aminoimidazole ribonucleotide biosynthesis I -> 5-aminoimidazole ribonucleotide biosynthesis II
Evidence: experimental
References: PMID 18712276

Summary:
General Background

De novo biosynthesis of purines starts with the synthesis of IMP which can be converted to all other purines. In E. coli IMP is synthesized in a total of 11 enzymatic reactions in which the purine ring is formed by stepwise addition of small molecules to 5-phospho-α-D-ribose-1-phosphate (PRPP). The first five reactions are shown in the two pathway links, which illustrate the alternative use of two phosphoribosylglycinamide formyltransferases encoded by purN and purT. The last six reactions are shown in this pathway.

In bacteria, genetic studies have indicated that the majority of de novo purine biosynthetic genes are unlinked, but may act as a single unit of regulation controlled by the PurR repressor protein. The purine biosynthetic pathway is also regulated by the products GMP and AMP which allosterically inhibit the first enzyme of the pathway amidophosphoribosyltransferase (PurF) (as shown in the pathway links). 

About This Pathway

In E. coli IMP is synthesized from 5-amino-1-(5-phospho-D-ribosyl)imidazole (AIR) in six steps, catalyzed by five enzymes. The first four steps are catalyzed by N5-carboxyaminoimidazole ribonucleotide synthetase (PurK), N5-carboxyaminoimidazole ribonucleotide mutase (PurE), phosphoribosylaminoimidazole-succinocarboxamide synthase (PurC), and adenylosuccinate lyase (PurB), respectively. The last two steps are catalyzed by a single, bifunctional, folate-dependent enzyme, bifunctional AICAR transformylase/IMP cyclohydrolase (PurH).

In contrast to higher eukaryotes in which 5-amino-1-(5-phospho-D-ribosyl)imidazole (AIR) is directly carboxylated to 5-amino-1-(5-phospho-D-ribosyl)imidazole-4-carboxylate (CAIR) by a single enzyme, in bacteria and yeast AIR is converted to CAIR in two steps. In E. coli the N5 of AIR is carboxylated to form the unstable intermediate N5-carboxyaminoimidazole ribonucleotide (N5-CAIR) by PurK and then N5-CAIR is converted to CAIR by PurE [PMID 8117684, 19053251].

In the next reaction PurC catalyzes the ligation of the carboxylate group of CAIR to the amino group of aspartate to form 5'-phosphoribosyl-4-(N-succinocarboxamide)-5-aminoimidazole (SAICAR). This amino group becomes the N(1) nitrogen atom of the final purine base. The remaining portion of the aspartate molecule is eliminated in the next reaction as fumarate, with the formation of aminoimidazole carboxamide ribonucleotide (AICAR) catalyzed by PurB. PurB is an enzyme with dual substrate specificity which also catalyzes an analogous reaction in pathway superpathway of adenosine nucleotides de novo biosynthesis II. In the penultimate reaction a formyl group is transferred to AICAR to form phosphoribosyl-formamido-carboxamide (FAICAR), catalyzed by the bifunctional PurH which also catalyzes cyclization of FAICAR to IMP with elimination of water [PMID 18712276]. 

Reviews: Jensen, K.F., G. Dandanell, B. Hove-Jensen, and M. Willemoes (2008) "Nucleotides, Nucleosides and Nucleobases" EcoSal 3.6.2 and [PMID 18712276]

Steps:
1. 5-amino-1-(5-phospho-β-D-ribosyl)imidazole + ATP + hydrogen carbonate => 2 H+ + N5-carboxyaminoimidazole ribonucleotide + ADP + phosphate (EC 6.3.4.18; RXN0-742)
   enzyme: 5-(carboxyamino)imidazole ribonucleotide synthase, encoded by purK (b0522); Km 5-amino-1-(5-phospho-β-D-ribosyl)imidazole 66 µM, ATP 48 µM; kcat ATP 5.9 /s; evidence: experimental, PMID 8117684. Note: PurK catalyzed production of N5-carboxyaminoimidazole ribonucleotide, ADP, and phosphate from 5-amino-1-(5-phospho-D-ribosyl)imidazole, bicarbonate and ATP was monitored using a pyruvate kinase/lactate dehydrogenase coupled assay in which NADH consumption was followed spectrophotometrically [PMID 8117684].
2. N5-carboxyaminoimidazole ribonucleotide => 5-amino-1-(5-phospho-D-ribosyl)imidazole-4-carboxylate (EC 5.4.99.18; RXN0-743)
   enzyme: N5-carboxyaminoimidazole ribonucleotide mutase, encoded by purE (b0523); inhibited by 4-nitro-5-aminoimidazole ribonucleotide; Km 5-amino-1-(5-phospho-D-ribosyl)imidazole-4-carboxylate 22.6 µM; kcat 5-amino-1-(5-phospho-D-ribosyl)imidazole-4-carboxylate 15.6 /s, N5-carboxyaminoimidazole ribonucleotide 15.5 /s; evidence: experimental, PMID 8117684, 10074353. Note: The reverse reaction converting AIR to N5-CAIR has been studied in vitro. The physiological substrate N5-CAIR is an unstable intermediate produced by PurK [PMID 8117684, 10074353].
3. ATP + 5-amino-1-(5-phospho-D-ribosyl)imidazole-4-carboxylate + L-aspartate => H+ + ADP + phosphate + 5'-phosphoribosyl-4-(N-succinocarboxamide)-5-aminoimidazole (EC 6.3.2.6; SAICARSYN-RXN)
   enzyme: phosphoribosylaminoimidazole-succinocarboxamide synthase, encoded by purC (b2476); inhibited by maleate (competitive), IMP (competitive); Km 5-amino-1-(5-phospho-D-ribosyl)imidazole-4-carboxylate 36 µM, L-aspartate 1300 µM, ATP 40 µM; evidence: experimental, PMID 1534690. Note: For native PurC either a coupled assay utilizing pyruvate kinase/lactate dehydrogenase with monitoring the change in absorbance at 340 nm was used, or an assay utilizing radiolabeled aspartate was used. The Km value for ATP is for Mg-ATP [PMID 1534690].  For the recombinant, hexahistidine-tagged enzyme, IMP was a competitive inhibitor with respect to 5-amino-1-(5-phospho-D-ribosyl)imidazole-4-carboxylate (CAIR), and maleate was a competitive inhibitor with respect to aspartate [PMID 15641804].
4. 5'-phosphoribosyl-4-(N-succinocarboxamide)-5-aminoimidazole => fumarate + 5-amino-1-(5-phospho-D-ribosyl)imidazole-4-carboxamide (EC 4.3.2.2; AICARSYN-RXN)
   enzyme: 5'-phosphoribosyl-4-(N-succinocarboxamide)-5-aminoimidazole lyase, encoded by purB (b1131); evidence: author statement, computational, PMID 17531264, 15182182. Note: 5'-phosphoribosyl-4-(N-succinocarboxamide)-5-aminoimidazole lyase activity has been demonstrated for the PurB homolog in Bacillus subtilis [PMID 15182182].
5. an N10-formyl-tetrahydrofolate + 5-amino-1-(5-phospho-D-ribosyl)imidazole-4-carboxamide <=> a tetrahydrofolate-glutamate + 5-formamido-1-(5-phospho-D-ribosyl)-imidazole-4-carboxamide (EC 2.1.2.3; AICARTRANSFORM-RXN)
   enzyme: AICAR transformylase, encoded by purH (b4006); evidence: experimental, PMID 2687276. Note: Plasmids carrying an ORF encoding AICAR transformylase complemented E. coli mutant cells defective in this activity, as well as Salmonella enterica subsp. enterica serovar Typhimurium cells lacking IMP cyclohydrolase activity [PMID 2687276].
6. 5-formamido-1-(5-phospho-D-ribosyl)-imidazole-4-carboxamide <=> IMP + H2O (EC 3.5.4.10; IMPCYCLOHYDROLASE-RXN)
   enzyme: IMP cyclohydrolase, encoded by purH (b4006); evidence: experimental, PMID 2687276. Note: Plasmids carrying an ORF encoding AICAR transformylase complemented E. coli mutant cells defective in this activity, as well as Salmonella enterica subsp. enterica serovar Typhimurium cells lacking IMP cyclohydrolase activity [PMID 2687276].

Genes (5): purK, purE, purC, purB, purH
